L-valine biosynthesis in Buchnera aphidicola subsp. Acyrthosiphon pisum (strain 5A)

Class: Amino-acid biosynthesis

Sub-pathway: L-valine from pyruvate
Step 2 of 4: Ketol-acid reductoisomerase (NADP(+)), gene ilvC (BUAP5A_591), UniProt B8D8F7, EC 1.1.1.86
  (2R)-2,3-dihydroxy-3-methylbutanoate + NADP(+) = (2S)-2-acetolactate + NADPH + H(+) [RHEA:22068]
  (2R,3R)-2,3-dihydroxy-3-methylpentanoate + NADP(+) = (S)-2-ethyl-2-hydroxy-3-oxobutanoate + NADPH + H(+) [RHEA:13493]
  Cofactors: Mg(2+)
  Function: Involved in the biosynthesis of branched-chain amino acids (BCAA). Catalyzes an alkyl-migration followed by a ketol-acid reduction of (S)-2-acetolactate (S2AL) to yield (R)-2,3-dihydroxy-isovalerate. In the isomerase reaction, S2AL is rearranged via a Mg-dependent methyl migration to produce 3-hydroxy-3-methyl-2-ketobutyrate (HMKB). In the reductase reaction, this 2-ketoacid undergoes a metal-dependent reduction by NADPH to yield (R)-2,3-dihydroxy-isovalerate.
  Evidence for the pathway: by sequence model
Step 3 of 4: Dihydroxy-acid dehydratase, gene ilvD (BUAP5A_592), UniProt B8D8F8, EC 4.2.1.9
  (2R)-2,3-dihydroxy-3-methylbutanoate => 3-methyl-2-oxobutanoate + H2O [RHEA:24809]
  (2R,3R)-2,3-dihydroxy-3-methylpentanoate => (S)-3-methyl-2-oxopentanoate + H2O [RHEA:27694]
  Cofactors: [2Fe-2S] cluster, Mg(2+)
  Evidence for the pathway: by sequence model
